Curated chemical-gene interactions, Comparative Toxicogenomics Database
Organism: Ovis aries

Interactions in context:
- the compound inhibits the reaction [ABCB1 results in decreased uptake of Digoxin] (PMID 20557448)

Compound: Cyclosporine (MeSH D016572)
